Chlorocatechol Degradation (MetaCyc pathway class)

ModelSEED biochemistry holds 44 reactions in this class.

Broader classes: Chloroaromatic Compound Degradation; Chlorinated Compound Degradation; Aromatic Compound Degradation; Degradation/Utilization/Assimilation

Narrower classes: 3-Chlorocatechol Degradation

Pathways whose reactions all fall in this class (7):
- 3,4,6-trichlorocatechol degradation (14 reactions)
- 3,5-dichlorocatechol degradation (12 reactions)
- 3-chlorocatechol degradation I (ortho) (7 reactions)
- 3-chlorocatechol degradation II (ortho) (7 reactions)
- 3-chlorocatechol degradation III (meta pathway) (7 reactions)
- 4,5-dichlorocatechol degradation (11 reactions)
- 4-chlorocatechol degradation (8 reactions)